LUM
Organism: Homo sapiens
Identifier: P51884
Protein name: Lumican

Regulation collected from pathway and interaction resources:
1. AR (Androgen receptor) regulates transcription of LUM [HTRIdb; PMID 20610535]
2. GLI2 (Transcription activator GLI2) represses transcription of LUM [ARACNe-GTEx, TFactS, DoRothEA confidence A; PMID 14691458]
3. Binding partners, no direction known: MMP14 [HINT, HPRD, Lit-BM-17; PMID 15466200, 25304424]; TRA2B [HPRD, SPIKE; PMID 16169070]

Intercellular roles and location: ecm, extracellular, intracellular, ligand, secreted